Protein: DVL2 (dishevelled segment polarity protein 2)
Organism: Homo sapiens
Source: PhosphoSitePlus regulatory sites
Protein type: Adaptor/scaffold; Motility/polarity/chemotaxis
UniProt: O14641

Modified sites with a known effect (17):
- Y18 phosphorylation: VGETKVIyHLDEEET | domain DIX | process: transcription, induced | note: regulates Wnt3a/beta-catenin signaling | PMID 19920076
- Y27 phosphorylation: LDEEETPyLVKIPVP | domain DIX | process: transcription, induced | note: regulates Wnt3a/beta-catenin signaling | PMID 19920076
- K54 ubiquitylation: LQRPAGAkYFFKSMD | domain DIX | function: protein conformation | note: inhibits DVL2 polymerization by attenuating filament assembly | PMID 25907794
- S143 phosphorylation: FHPNVSSsHENLEPE | domain Dishevelled | function: molecular association, regulation; intracellular localization | process: cell cycle regulation; carcinogenesis, induced; apoptosis, inhibited; cytoskeletal reorganization; signaling pathway regulation | protein binding: PLK1 (induced) | note: Wnt/?-catenin signaling; 1) Ciliogenesis 2) Association with centrosome and basal bodies of cilia 3) Control homeostasis of DVL2 phosphorylation during ciliogenesis.; important for cilia resorption | PMID 22609948; 29426949; 31579410
- T206 phosphorylation: MTSELEStSLGDSDE | domain Dishevelled | process: cell cycle regulation | PMID 20823832
- T224 phosphorylation: MSRFSSStEQSSASR | domain Dishevelled | function: molecular association, regulation; intracellular localization | process: transcription, induced; cytoskeletal reorganization | protein binding: PLK1 (induced) | PMID 22609948; 32888647
- Y275 phosphorylation: VTLNMEKyNFLGISI | domain PDZ | process: transcription, induced | note: regulates Wnt3a/beta-catenin signaling | PMID 19920076
- K343 ubiquitylation: VLRDIVHkPGPIVLT | domain PDZ | function: molecular association, regulation; intracellular localization | process: cell motility, induced; signaling pathway regulation | protein binding: Cofilin-1 (induced); VANGL1 (induced) | note: DVL2 variant with all encoded lysine residues mutated to arginine is sufficient to restore WNT activation | PMID 31340145
- S418 phosphorylation: GCEGRGLsVHTDMAS | function: molecular association, regulation; protein conformation | process: transcription, induced; signaling pathway regulation | protein binding: DVL2 (induced) | note: regulates Wnt Signaling | PMID 34155117
- K428 ubiquitylation: TDMASVTkAMAAPES | function: molecular association, regulation; intracellular localization | process: cell motility, induced; signaling pathway regulation | protein binding: Cofilin-1 (induced); VANGL1 (induced) | note: DVL2 variant with all encoded lysine residues mutated to arginine is sufficient to restore WNT activation | PMID 31340145
- S435 phosphorylation: KAMAAPEsGLEVRDR | function: molecular association, regulation; protein conformation | process: transcription, induced; signaling pathway regulation | protein binding: DVL2 (induced) | note: regulates Wnt Signaling | PMID 34155117
- K477 ubiquitylation: PERREARkYASGLLK | domain DEP | function: molecular association, regulation; intracellular localization | process: cell motility, induced; signaling pathway regulation | protein binding: Cofilin-1 (induced); VANGL1 (induced) | note: DVL2 variant with all encoded lysine residues mutated to arginine is sufficient to restore WNT activation | PMID 31340145
- K484 ubiquitylation: KYASGLLkAGLIRHT | domain DEP | function: molecular association, regulation; intracellular localization | process: cell motility, induced; signaling pathway regulation | protein binding: Cofilin-1 (induced); VANGL1 (induced) | note: DVL2 variant with all encoded lysine residues mutated to arginine is sufficient to restore WNT activation | PMID 31340145
- S594 phosphorylation: EGSRSSGsTRSDGGA | domain Dsh_C | process: cytoskeletal reorganization; transcription, inhibited | note: neurite outgrowth | PMID 23396967
- T595 phosphorylation: GSRSSGStRSDGGAG | domain Dsh_C | process: cytoskeletal reorganization; transcription, inhibited | note: neurite outgrowth | PMID 23396967
- S597 phosphorylation: RSSGSTRsDGGAGRT | domain Dsh_C | process: cytoskeletal reorganization; transcription, inhibited | note: neurite outgrowth | PMID 23396967
- K615 ubiquitylation: EERAPESkSGSGSES | domain Dsh_C | function: molecular association, regulation; intracellular localization | process: cell motility, induced; signaling pathway regulation | protein binding: Cofilin-1 (induced); VANGL1 (induced) | note: DVL2 variant with all encoded lysine residues mutated to arginine is sufficient to restore WNT activation | PMID 31340145
